TPX2 (TPX2 microtubule nucleation factor)
Homo sapiens, PhosphoSitePlus regulatory sites

Protein type: Cell cycle regulation; Microtubule-binding
UniProt: Q9ULW0

Modified sites with a known effect (9):
- T72 phosphorylation: NLQQAIVtPLKPVDN | function: intracellular localization | process: cell cycle regulation | note: important for formation of a bipolar spindle | PMID 25688093
- S121 phosphorylation: PAQPQRRsLRLSAQK | function: molecular association, regulation | process: cell cycle regulation | protein binding: CLASP1 (induced) | note: required for normal spindle length | PMID 26240182
- S125 phosphorylation: QRRSLRLsAQKDLEQ | function: molecular association, regulation | process: cell cycle regulation | protein binding: CLASP1 (induced) | note: required for normal spindle length | PMID 26240182
- S310 phosphorylation: IVKPFNLsQGKKRTF | function: intracellular localization | protein binding: KPNB1 (induced) | note: accumulation of TPX2 at the prophase centrosome | PMID 29276125
- T320 phosphorylation: KKRTFDEtVSTYVPL | function: intracellular localization | protein binding: KPNB1 (induced) | note: accumulation of TPX2 at the prophase centrosome | PMID 29276125
- S322 phosphorylation: RTFDETVsTYVPLAQ | function: intracellular localization | protein binding: KPNB1 (induced) | note: accumulation of TPX2 at the prophase centrosome | PMID 29276125
- T369 phosphorylation: KICRDPQtPVLQTKH | domain TPX2_importin | function: activity, induced; intracellular localization | process: cell cycle regulation | note: recruitment to the anaphase spindle | PMID 27551054
- S486 phosphorylation: LPITVPKsPAFALKN | domain TPX2_importin | function: protein stabilization | process: carcinogenesis, induced; cell motility, induced; cell growth, induced | PMID 31272499
- S738 phosphorylation: QPLTVPVsPKFSTRF | process: cell cycle regulation | note: mitotic delay | PMID 29052541
